S-adenosyl-L-homocysteine (Homo sapiens): relations recorded in Recon X
Pathway Commons derived these pairs by rule from the database's reactions. Any PMIDs belong to those reactions, and may not test the pair.

S-adenosyl-L-homocysteine is produced from (3,4-dihydroxyphenyl)acetate [PMID 1847521]; (5-hydroxyindol-3-yl)acetic acid [PMID 7989373, 8397829, 8574683]; (S)-salsolinol [PMID 8891913, 10556560, 11008878]; 2-decaprenyl-6-methoxy-1,4-benzoquinone [PMID 1965190, 7380842, 10777520]; 2-hydroxy-17beta-estradiol [PMID 9380738, 11559542]; 2-hydroxyestrone [PMID 9380738, 11559542]; 3-decaprenyl-4,5-dihydroxybenzoic acid [PMID 1965190, 7380842, 10777520]; 3-demethylubiquinone-10 [PMID 1965190, 7380842, 10777520, 11051212]; 4-hydroxyestrone [PMID 9380738, 11559542]; 5-Hydroxytryptophol [PMID 7743212, 11821057]; L-dopa [PMID 12075857]; L-homocysteine [PMID 2596825, 12590576]; N,N-dimethylethanolamine phosphate [PMID 2403362]; N-acetylserotonin [PMID 8397829]; N-benzoylglycinate [PMID 4436409]; N-methylethanolaminium phosphate(1-) [PMID 2403362]; O-phosphonatoethanaminium(1-) [PMID 2403362]; Peptidyl-L-lysine [PMID 14765126]; Protein N6,N6-dimethyl-L-lysine [PMID 14765126]; S-adenosyl-L-methionine [PMID 1528988, 1594447, 1847521, 1965190, 2001229, 2403362 and 29 more]; Salsolinol 1-carboxylate [PMID 8891913, 10556560]; adenosine [PMID 2596825, 12590576]; adrenaline [PMID 7897657]; beta-carboline [PMID 1528988]; cob(II)alamin [PMID 10377254].
S-adenosyl-L-homocysteine is produced from deoxyribonucleic acid [PMID 1594447]; dopaminium(1+) [PMID 1847521]; glycine [PMID 10843803, 11810299]; guanidinoacetic acid [PMID 2001229]; histaminium [PMID 7943261]; indole-3-acetate [PMID 8527006]; nicotinamide [PMID 8182091]; noradrenaline; phosphatidyl-N,N-dimethylethanolamine [PMID 12431977]; phosphatidyl-N-methylethanolamine [PMID 12431977]; phosphatidylethanolamine [PMID 9989271]; serotonin(1+); tyraminium [PMID 9813302, 10552930].
S-adenosyl-L-homocysteine is used to produce 2-hydroxy-17beta-estradiol [PMID 9380738, 11559542]; 2-hydroxyestrone [PMID 9380738, 11559542]; 4-hydroxyestrone [PMID 9380738, 11559542]; L-homocysteine [PMID 2596825, 12590576]; N,N-dimethylethanolamine phosphate [PMID 2403362]; N-methylethanolaminium phosphate(1-) [PMID 2403362]; O-phosphonatoethanaminium(1-) [PMID 2403362]; S-adenosyl-L-methionine [PMID 2001229, 2403362, 9380738, 11559542]; adenosine [PMID 2596825, 12590576]; guanidinoacetic acid [PMID 2001229].
S-adenosyl-L-homocysteine reacts with 2-Hydroxy-3-methoxyestrone [PMID 9380738, 11559542]; 2-hydroxyestradiol 3-methyl ether [PMID 9380738, 11559542]; 2-methoxy-17beta-estradiol [PMID 11559542]; 2-methoxyestrone [PMID 9380738, 11559542]; 4-methoxy-17beta-estradiol [PMID 9380738, 11559542]; 4-methoxyestrone [PMID 9380738, 11559542]; N,N-dimethylethanolamine phosphate [PMID 2403362]; N-methylethanolaminium phosphate(1-) [PMID 2403362]; choline phosphate(1-) [PMID 2403362]; creatine [PMID 2001229].